Relations of Homo sapiens EMC3-AS1 in Comparative Toxicogenomics Database, through Pathway Commons
Pathway Commons computed the links between genes from records about chemicals. Many just mean that two genes share a chemical or a treatment in the cited papers.

EMC3-AS1 has its expression controlled by INS [PMID 28628672].
EMC3-AS1 is affected by 3-isobutyl-1-methyl-7H-xanthine [PMID 28628672]; 4,4'-sulfonyldiphenol [PMID 28628672]; acrylamide [PMID 32763439]; aristolochic acid A [PMID 33212167]; benzo[a]pyrene [PMID 30157460, 32234424]; bisphenol A [PMID 28628672]; dexamethasone [PMID 28628672]; indometacin [PMID 28628672]; sodium arsenite [PMID 34032870].